Transport systems of one family in the Transporter Classification Database (Holins).

Phage holin family protein of 92 aas and 2 TMSs.
  Example: Holin of Candidatus Bathyarchaeota archaeon
  Protein: UCH31509.1 - MAG: phage holin family protein - Candidatus Bathyarchaeota archaeon - 2 TMS

Uncharacterized protein of 93 aas and 2 TMSs.
  Example: UP of Candidatus Sulfotelmatobacter sp. (soil metagenome)
  Protein: HLN46064.1 - MAG TPA: hypothetical protein VK209_10195 - Candidatus Sulfotelmatobacter sp. - 2 TMS

Uncharacterized protein of 123 aas and 2 TMSs.
  Example: UP of Candidatus Acidoferrales bacterium
  Protein: HYB68082.1 - MAG TPA: hypothetical protein VEC97_00890 - Candidatus Acidoferrales bacterium - 2 TMS

Putative transcrijptional regulator of 85 aas and 2 TMSs.
  Example: Uncharacterized protein of Nitrososphaerota archaeon
  Protein: MDG6990293.1 - MAG: transcriptional regulator - Nitrososphaerota archaeon - 2 TMS

Uncharacterized protein of 94 aas and 2 N-terminal TMSs.
  Example: UP of Thermodesulfobacteriota bacterium
  Protein: MDI6753459.1 - MAG: hypothetical protein QME78_03585 - Thermodesulfobacteriota bacterium - 2 TMS

Together, these records describe The Bacteriophage Holin-2 (BPH2) Family (TC 1.E.71).